SLC7A5 (Homo sapiens): relations recorded in PathBank
Pathway Commons derived these pairs by rule from the database's reactions. Any PMIDs belong to those reactions, and may not test the pair.

SLC7A5 catalyses a step that precedes the step catalysed by BCAT1 [PMID 6933702, 9165094, 12634921, 14770309, 14770310, 19035290].